destruxin B (cpd22634) in ModelSEED biochemistry

formula C30H51N5O7, charge 0, mass 593.0; SMILES CCC(C)C1NC(=O)C2CCCN2C(=O)C(CC(C)C)OC(=O)CCNC(=O)C(C)N(C)C(=O)C(C(C)C)N(C)C1=O; InChIKey GNBHVMBELHWUIF-UHFFFAOYSA-N

MetaCyc CPD-10321

Formed in:
- H2O [inside] + ATP [inside] + destruxin B [inside] => ADP [inside] + Phosphate [inside] + H+ [inside] + destruxin B [outside] (rxn18703, EC 3.6.3.44)